PMT4 (SGD:S000003904)
Organism: Saccharomyces cerevisiae S288C
Type: Gene Ontology causal activity model

Annotated activities:
- PMT4 has dolichyl-phosphate-mannose-protein mannosyltransferase activity [direct assay: PMID 21956107]
- PMT4 acts in regulation of endoplasmic reticulum unfolded protein response [genetic interaction: PMID 21231968]
- PMT4 acts in protein O-linked glycosylation [mutant phenotype: PMID 8585318]
- PMT4 acts in protein O-linked glycosylation via mannose [mutant phenotype: PMID 21231968]
Other statements:
- PMT4 (located in endoplasmic reticulum) [high throughput direct assay: PMID 26928762]
- PMT4 (part of dolichyl-phosphate-mannose-protein mannosyltransferase Pmt4p homodimer complex) [physical interaction: PMID 12551906]